ModelSEED model template for Gram-negative bacteria, version 7. Each reaction is followed by the functional roles that bring it into a model.

O2 + beta-Carotene => 2 Retinal (rxn00025; conditional)
H2O + NAD + Retinal <=> NADH + 2 H+ + Tretin M (rxn01529; conditional)
H+ + UDPglucuronate + Tretin M <=> UDP + Retinoyl glucuronide (rxn02078; conditional)
Bathorhodopsin <=> Lumirhodopsin (rxn03415; gapfilling)
Lumirhodopsin <=> Metarhodopsin (rxn04144; gapfilling)
NAD + 9-cis-Retinol <=> NADH + H+ + 9-cis-Retinal (rxn11893; conditional)
H2O + O2 + 9-cis-Retinal => H2O2 + H+ + 9-cis-Retinoic acid (rxn11895; conditional)
NADP + 9-cis-Retinol <=> NADPH + H+ + 9-cis-Retinal (rxn11894; gapfilling)
H2O + NAD + 9-cis-Retinal <=> NADH + 2 H+ + 9-cis-Retinoic acid (rxn11896; conditional)
NAD + Retinol <=> NADH + H+ + Retinal (rxn01530; conditional)
H2O + O2 + Retinal => H2O2 + H+ + Tretin M (rxn01531; conditional)
NADPH + O2 + H+ + Tretin M => H2O + NADP + all-trans-18-Hydroxyretinoic acid (rxn11900; conditional)
Palmitoyl-CoA + Retinol => CoA + Retinol palmitate (rxn01701; conditional)
H2O + Retinol palmitate <=> H+ + Palmitate + Retinol (rxn01702; conditional)
Retinol + Acyl-CoA => CoA + H+ + Retinyl ester (rxn06160; conditional)
NADH + H+ + 11-cis-Retinal <=> NAD + 11-cis-Retinol (rxn02183; gapfilling)
NADP + 11-cis-Retinol <=> NADPH + H+ + 11-cis-Retinal (rxn11891; gapfilling)
H2O + 11-cis-Retinyl palmitate <=> H+ + Palmitate + 11-cis-Retinol (rxn02184; conditional)
Palmitoyl-CoA + 11-cis-Retinol => CoA + 11-cis-Retinyl palmitate (rxn11892; conditional)
NADP + Retinol <=> NADPH + H+ + Retinal (rxn11890; gapfilling)
11-cis-Retinol + Palmitoylphosphatidylcholine <=> 11-cis-Retinyl palmitate + 3-Lysolecithin (rxn11899; conditional)
NADPH + O2 + H+ + Tretin M => H2O + NADP + all-trans-5,6-Epoxyretinoic acid (rxn11901; conditional)
NADPH + O2 + H+ + Tretin M => H2O + NADP + all-trans-4-Hydroxyretinoic acid (rxn11902; conditional)

Name of this pathway: Retinol metabolism